Text mining of the figure suggests these Homo sapiens genes: CTNNB1, TARBP2, APC, LRP6, LRP5

Caption: The let-7f-5p/TARBP2 feedback loop regulates Wnt signaling and promotes cancer cell proliferation and invasion under hypoxia. Under hypoxic conditions, the expression of let-7f-5p and TARBP2 is dysregulated. TARBP2 promotes the maturation of let-7f-5p, thereby upregulating its expression. In turn, let-7f-5p binds to the 3′-UTR of TARBP2 mRNA, promoting its degradation and forming a negative feedback loop. Hypoxia-induced suppression of this loop leads to activation of the Wnt signaling pathway: Wnt ligands bind to Frizzled (Fzd) and LRP5/6 co-receptors, stabilizing β-catenin, which then translocates to the nucleus to drive transcription of target genes involved in proliferation and invasion. Consequently, disruption of the let-7f-5p/TARBP2 feedback loop under hypoxic conditions promotes cancer cell proliferation and invasion
Paper: Unraveling Let-7f in oncology: a tumor suppressor with emerging clinical significance. Jianhua Deng, et al. Front Cell Dev Biol. 2026 May 29;14(NA). PMC13260257, F2
Pathway figure: Let-7f-5p/TARBP2 feedback loop regulates Wnt signaling and promotes cancer cell proliferation and invasion under hypoxia
